Reaction: 3-Hydroxy-5,9,17-trioxo-4,5:9,10-disecoandrosta-1(10),2-dien-4-oate + HsaD <-> Enzyme-ligand complex (SABIO-RK)

Mycobacterium tuberculosis: 4,5:9,10-diseco-3-hydroxy-5,9,17-trioxoandrosta-1(10),2-diene-4-oate hydrolase (EC 3.7.1.17), hsaD (P9WNH5). Source: Characterization of a carbon-carbon hydrolase from Mycobacterium tuberculosis involved in cholesterol metabolism (PMID 19875455).
  - HsaD + 3-Hydroxy-5,9,17-trioxo-4,5:9,10-disecoandrosta-1(10),2-dien-4-oate => Enzyme-ligand complex
  - 3-Hydroxy-5,9,17-trioxo-4,5:9,10-disecoandrosta-1(10),2-dien-4-oate + HsaD => Enzyme-ligand complex